Causal activity model. Organism: Danio rerio.

1. activity of runx1 [mutant phenotype: PMID 34492681]
   is causally upstream of or within regulation of hematopoietic progenitor cell differentiation [mutant phenotype: PMID 34492681]

Gene products: runx1

Model: Hematopoietic development enabled by runx1 Drer